Glycolysis in Plasmodium falciparum (isolate K1 / Thailand)

Class: Carbohydrate degradation

Sub-pathway: D-glyceraldehyde 3-phosphate and glycerone phosphate from D-glucose
Step 4 of 4: Fructose-bisphosphate aldolase, gene FBPA, UniProt Q27744, EC 4.1.2.13
  beta-D-fructose 1,6-bisphosphate = D-glyceraldehyde 3-phosphate + dihydroxyacetone phosphate [RHEA:14729] PMID:2204832, PMID:3285469
  Regulation: The cytoplasmic tail of TRAP and probably other adhesins acts as a competitive inhibitor as the binding sites of the glycolytic substrate fructose 1,6-bisphosphate and TRAP partially overlap (By similarity). Inhibited by suramin, an antiparasitic drug used to treat Trypanosome-mediated infection (PubMed:2204832).
  Location: Cytoplasm. Membrane; Peripheral membrane protein; Cytoplasmic side. Host cell membrane; Peripheral membrane protein; Cytoplasmic side
  Function: Plays a key role in glycolysis by catalyzing the cleavage of fructose 1,6-bisphosphate into dihydroxyacetone phosphate and glyceraldehyde 3-phosphate (PubMed:2204832, PubMed:3285469). Independently of its catalytic activity, connects the actin filaments, and thus the actomyosin motor, to cell surface adhesins of the thrombospondin-related anonymous protein (TRAP), the erythrocyte binding ligand (EBL) and reticulocyte binding homolog (RH) protein families; this interaction is probably involved in transducing the motor force across the parasite surface required for sporozoite and ookinete gliding motility and merozoite invasion (By similarity). Stimulates actin polymerization (By similarity).
  Evidence for the pathway: experimental (PMID:2204832, PMID:3285469)
